# GLS2+SLC1A3
Organism: Homo sapiens

Receptors in cell-cell communication lists:
1. GRIA1 (Glutamate receptor 1): listed by OmniPath ligrecextra; PMID 24155668, 14612154
2. GRIA2 (Glutamate receptor 2): listed by OmniPath ligrecextra; PMID 24155668, 14612154
3. GRIA3 (Glutamate receptor 3): listed by OmniPath ligrecextra; PMID 24155668, 14612154
4. GRIA4 (Glutamate receptor 4): listed by OmniPath ligrecextra; PMID 24155668, 14612154
5. GRIK1 (Glutamate receptor ionotropic, kainate 1): listed by OmniPath ligrecextra; PMID 24155668, 14612154
6. GRIK1+GRIK4: listed by OmniPath ligrecextra; PMID 31776169, 32594024, 24155668
7. GRIK1+GRIK5: listed by OmniPath ligrecextra; PMID 31776169, 32594024, 24155668
8. GRIK2 (Glutamate receptor ionotropic, kainate 2): listed by OmniPath ligrecextra; PMID 24155668, 14612154
9. GRIK2+GRIK4: listed by OmniPath ligrecextra; PMID 31776169, 32594024, 24155668
10. GRIK2+GRIK5: listed by OmniPath ligrecextra; PMID 31776169, 32594024, 24155668
11. GRIK3 (Glutamate receptor ionotropic, kainate 3): listed by OmniPath ligrecextra; PMID 24155668, 14612154
12. GRIK3+GRIK4: listed by OmniPath ligrecextra; PMID 31776169, 32594024, 24155668
13. GRIK3+GRIK5: listed by OmniPath ligrecextra; PMID 31776169, 32594024, 24155668
14. GRIN1+GRIN2A: listed by OmniPath ligrecextra; PMID 31776169, 32594024, 24155668
15. GRIN1+GRIN2B: listed by OmniPath ligrecextra; PMID 31776169, 32594024, 24155668
16. GRIN1+GRIN2C: listed by OmniPath ligrecextra; PMID 31776169, 32594024, 24155668
17. GRIN1+GRIN2D: listed by OmniPath ligrecextra; PMID 31776169, 32594024, 24155668
18. GRM1 (Metabotropic glutamate receptor 1): listed by OmniPath ligrecextra; PMID 24155668, 14612154
19. GRM2 (Metabotropic glutamate receptor 2): listed by OmniPath ligrecextra; PMID 24155668, 14612154
20. GRM3 (Metabotropic glutamate receptor 3): listed by OmniPath ligrecextra; PMID 24155668, 14612154
21. GRM4 (Metabotropic glutamate receptor 4): listed by OmniPath ligrecextra; PMID 24155668, 14612154
22. GRM5 (Metabotropic glutamate receptor 5): listed by OmniPath ligrecextra; PMID 24155668, 14612154
23. GRM6 (Metabotropic glutamate receptor 6): listed by OmniPath ligrecextra; PMID 24155668, 14612154
24. GRM7 (Metabotropic glutamate receptor 7): listed by OmniPath ligrecextra; PMID 24155668, 14612154
25. GRM8 (Metabotropic glutamate receptor 8): listed by OmniPath ligrecextra; PMID 24155668, 14612154